MNXR206156: reaction in the MetaNetX namespace

Reaction: 2-(3,4-dimethoxyphenyl)-5-{[2-(3,4-dimethoxyphenyl)ethyl]amino}-2-(propan-2-yl)pentanenitrile (MNXM158802) [side 1] = 2-(3,4-dimethoxyphenyl)-5-{[2-(3,4-dimethoxyphenyl)ethyl]amino}-2-(propan-2-yl)pentanenitrile (MNXM158802) [side 2]
Mass and charge balanced. Transport between compartments.
Compounds:
- 2-(3,4-dimethoxyphenyl)-5-{[2-(3,4-dimethoxyphenyl)ethyl]amino}-2-(propan-2-yl)pentanenitrile (MNXM158802; chebi:134080), C26H36N2O4, charge 0, SMILES COC1=C(OC)C=C(CCNCCCC(C#N)(C2=CC(OC)=C(OC)C=C2)C(C)C)C=C1

The same reaction in each source database:
- VMH NVERPte: Norverapamil [cytosol] => Norverapamil [extracellular]
- VMH NVERPtepp: Norverapamil [cytosol] => Norverapamil [periplasm]
- VMH NVERPtex: Norverapamil [extracellular] => Norverapamil [periplasm]
